Pathway: S-adenosyl-L-methionine biosynthesis
Organism: Deinococcus geothermalis (strain DSM 11300 / CIP 105573 / AG-3a)

Class: Amino-acid biosynthesis

Sub-pathway: S-adenosyl-L-methionine from L-methionine
Step 1 of 1: S-adenosylmethionine synthase, gene metK (Dgeo_0287), UniProt Q1J1P4, EC 2.5.1.6
  L-methionine + ATP + H2O = S-adenosyl-L-methionine + phosphate + diphosphate [RHEA:21080]
  Cofactors: Mg(2+), K(+)
  Location: Cytoplasm
  Evidence for the pathway: by sequence model
